TKTL2 (transketolase-like 2)
Signalling relations curated in SPIKE. Organism: Homo sapiens.

- Interacts with: NFIC (Y2H) [PMID 16189514, 17145710]